Transport systems of one family in the Transporter Classification Database (β-Barrel Porins).

Putative outer membrane beta-barrel porin of 447 aas.
  Example: Porin of Rhodopirellula baltica [Planctomycetes]
  Substrates: molecule
  Protein: Q7UFT8 - Putative uncharacterized protein - Rhodopirellula baltica (strain SH1) - 1 TMS

Outer membrane protein of 404 aas. TC BLAST give a score of e-5 with 1.B.71.1.6 and 0.003 with 1.B.1.1.15, suggesting that all three familes are members of Porin Superfamily I. This suggestion has been confirmed. The protein transports glucose and is induced by low glucose concentrations in the medium (Wang et al. 2019).
  Example: OM Porin of Cytophaga hutchinsonii [Bacteroidetes]
  Substrates: molecule
  Protein: Q11NP8 - Putative uncharacterized protein - Cytophaga hutchinsonii (strain ATCC 33406 / NCIMB 9469)

Putative porin of 371 aas. TC BLAST give a score of 0.002 with 1.B.12.5.2 and hits four repeats.
  Example: Porin of Thiomonas sp. 3As [Proteobacteria]
  Substrates: molecule
  Protein: D6CN32 - Putative porin - Thiomonas sp. (strain 3As) - 4 TMS

Outer membrane protein of 530 aas. TC BLAST gives a scroe of 0.004 with 1.B.16.1.3.
  Example: OMP of Leptospira sp. B5-022 [Spirochaetes]
  Substrates: molecule
  Protein: M6CZ76 - Outer membrane protein - Leptospira sp. B5-022 - 1 TMS

Putative porin of 367 aas.
  Example: Porin of Myxococcus xanthus [Proteobacteria]
  Substrates: molecule
  Protein: MXAN_RS00800 (Q1DFX8) - Putative uncharacterized protein - Myxococcus xanthus (strain DK 1622) - 1 TMS

Putative porin
  Example: Porin of Candidatus Kuenenia stuttgartiensis [Planctomycetes]
  Substrates: molecule
  Protein: Q1PUL0 - Putative uncharacterized protein - Candidatus Kuenenia stuttgartiensis - 1 TMS

Putative porin
  Example: Putative porin of Leptospira biflexa [Spirochaetes]
  Substrates: molecule
  Protein: B0SC23 - Uncharacterized protein - Leptospira biflexa serovar Patoc (strain Patoc 1 / Ames) - 1 TMS

Putative porin of 359 aas
  Example: PP of Coraliomargarita akajimensis [Verrucomicrobia]
  Substrates: molecule
  Protein: D5EIV9 - Putative uncharacterized protein - Coraliomargarita akajimensis (strain DSM 45221 / IAM 15411 / JCM 23193 / KCTC 12865) - 1 TMS

Putative porin of 524 aas (DUF3138 family)
  Example: PP of Burkholderia pseudomallei [Proteobacteria]
  Substrates: molecule
  Protein: A3P2V6 - Putative uncharacterized protein - Burkholderia pseudomallei (strain 1106a) - 2 TMS

Protein: WP_129046774.1

Putative porin of 413 aas
  Example: Putative porin of Lentisphaera araneosa [Lentisphaerae]
  Substrates: molecule
  Protein: A6DSE6 - Uncharacterized protein - Lentisphaera araneosa HTCC2155

Putative porin of 474 aas
  Example: Porin of Desulfocapsa sulfexigens [Proteobacteria]
  Substrates: molecule
  Protein: M1NFD0 - Uncharacterized protein - Desulfocapsa sulfexigens (strain DSM 10523 / SB164P1) - 1 TMS

Putative porin of 428 aas
  Example: Porin of Hahella chejuensis [Proteobacteria]
  Substrates: molecule
  Protein: Q2SD94 - Putative uncharacterized protein - Hahella chejuensis (strain KCTC 2396) - 1 TMS

Putative porin
  Example: PP of Oligotropha carboxidovorans [Proteobacteria]
  Substrates: molecule
  Protein: B6JEB4 - Uncharacterized protein - Oligotropha carboxidovorans (strain ATCC 49405 / DSM 1227 / OM5) - 1 TMS

Putative porin (DUF2320 family)
  Example: PP of Agrobacterium vitis [Proteobacteria]
  Substrates: molecule
  Protein: B9JS50 - Uncharacterized protein - Agrobacterium vitis (strain S4 / ATCC BAA-846) - 1 TMS

Protein: BCR05287.1

Protein: EXI65987.1

Putative porin of 405 aas; OMP protective antigen OMA87
  Example: OMP87 of Thioflavicoccus mobilis [Proteobacteria]
  Substrates: molecule
  Protein: L0H127 - Outer membrane protein/protective antigen OMA87 - Thioflavicoccus mobilis 8321 - 1 TMS

Putative porin of 511 aas; DUF2320 family.
  Example: PP of Thiobacillus denitrificans [Proteobacteria]
  Substrates: molecule
  Protein: Q3SF27 - Putative uncharacterized protein - Thiobacillus denitrificans (strain ATCC 25259)

Protein: EXI91770.1

Protein: WP_419870183.1

Substrates: molecule
  Protein: WP_348085331.1

Together, these records describe The Putative Beta-Barrel Porin-2 (BBP2) Family (TC 1.B.66).